Curated chemical-gene interactions, Comparative Toxicogenomics Database (part 5 of 5)
Organism: Rattus norvegicus

- the compound inhibits the reaction [Triiodothyronine results in increased cell population proliferation], in Pituitary Gland, Cell Line, Tumor (PMID 25684042)
- the compound results in decreased cell population proliferation, in Substantia Nigra, Neurons (PMID 25370934)
- the compound results in increased cell population proliferation, in Pituitary Gland, Cell Line, Tumor (PMID 25684042)
- Mn(III) 5,10,15,20-tetrakis(N-methylpyridinium-2-yl)porphyrin inhibits the reaction [the compound results in decreased cell population proliferation], in Substantia Nigra, Neurons (PMID 25370934)
- [prothioconazole co-treated with terbutylazine co-treated with bitertanol co-treated with the compound co-treated with Malathion] inhibits the reaction [Triiodothyronine results in increased cell population proliferation], in Pituitary Gland, Cell Line, Tumor (PMID 25684042)
- [prothioconazole co-treated with terbutylazine co-treated with bitertanol co-treated with the compound co-treated with Malathion] results in increased cell population proliferation, in Pituitary Gland, Cell Line, Tumor (PMID 25684042)
- [prothioconazole co-treated with terbutylazine co-treated with the compound co-treated with Malathion] promotes the reaction [Triiodothyronine results in increased cell population proliferation], in Pituitary Gland, Cell Line, Tumor (PMID 25684042)
- [prothioconazole co-treated with terbutylazine co-treated with the compound co-treated with Malathion] results in increased cell population proliferation, in Pituitary Gland, Cell Line, Tumor (PMID 25684042)
- the compound affects cellular calcium ion homeostasis, in PC12 Cells (PMID 26187449)
- the compound results in decreased cellular metabolic process, in Leydig Cells, Cell Line (PMID 34794910)
- [the compound co-treated with decamethrin co-treated with fenvalerate co-treated with cyhalothrin co-treated with Allethrins] affects cholesterol metabolic process, in Serum (PMID 35678313)
- [[the compound co-treated with decamethrin co-treated with fenvalerate co-treated with cyhalothrin co-treated with Allethrins] affects cholesterol metabolic process] which affects the abundance of Cholesterol, in Serum (PMID 35678313)
- [[the compound co-treated with decamethrin co-treated with fenvalerate co-treated with cyhalothrin co-treated with Allethrins] affects cholesterol metabolic process] which affects the abundance of Cholesterol, VLDL, in Serum (PMID 35678313)
- the compound results in increased DNA methylation on cytosine within a CG sequence, in Spermatozoa (PMID 35605701)
- Chlorpyrifos promotes the reaction [[the compound affects dopamine metabolic process] which results in decreased abundance of Dopamine], in Brain (PMID 32006337)
- the compound affects dopamine metabolic process, in Brain (PMID 32006337)
- [the compound affects dopamine metabolic process] which results in decreased abundance of Dopamine, in Brain (PMID 32006337)
- the compound promotes the reaction [[Chlorpyrifos affects dopamine metabolic process] which results in decreased abundance of Dopamine], in Brain (PMID 32006337)
- [the compound co-treated with decamethrin co-treated with fenvalerate co-treated with cyhalothrin co-treated with Allethrins] results in decreased estradiol 17-beta-dehydrogenase activity, in Testis (PMID 34896426)
- [the compound co-treated with propetamphos] results in decreased glutathione biosynthetic process, in Liver (PMID 25926273)
- the compound results in decreased glutathione biosynthetic process, in Lung (PMID 23900960)
- the compound results in decreased glutathione biosynthetic process, in Liver (PMID 25926273)
- the compound results in increased glutathione metabolic process, in Lung (PMID 35876585)
- [the compound results in increased glutathione metabolic process] which results in decreased abundance of Glutathione, in Lung (PMID 35876585)
- Quercetin inhibits the reaction [the compound results in increased glutathione metabolic process], in Lung (PMID 35876585)
- Quercetin inhibits the reaction [[the compound results in increased glutathione metabolic process] which results in decreased abundance of Glutathione], in Lung (PMID 35876585)
- [the compound co-treated with decamethrin co-treated with fenvalerate co-treated with cyhalothrin co-treated with Allethrins] affects glutathione peroxidase activity, in Prostate (PMID 35678313)
- [the compound co-treated with decamethrin co-treated with fenvalerate co-treated with cyhalothrin co-treated with Allethrins] results in increased glutathione peroxidase activity, in Lung (PMID 33396045, 35678313)
- [the compound co-treated with decamethrin co-treated with fenvalerate co-treated with cyhalothrin co-treated with Allethrins] results in increased glutathione peroxidase activity, in Kidney (PMID 33396045, 35678313)
- [the compound co-treated with decamethrin co-treated with fenvalerate co-treated with cyhalothrin co-treated with Allethrins] results in increased glutathione peroxidase activity, in Testis (PMID 35678313)
- [the compound co-treated with decamethrin co-treated with fenvalerate co-treated with cyhalothrin co-treated with Allethrins] results in increased glutathione peroxidase activity, in Liver (PMID 35678313)
- [the compound co-treated with propetamphos] results in decreased glutathione peroxidase activity (PMID 25926273)
- the compound results in decreased glutathione peroxidase activity (PMID 25926273)
- the compound affects glutathione transferase activity, in Liver (PMID 25816392)
- the compound affects glutathione transferase activity, in Kidney (PMID 25816392)
- [the compound co-treated with decamethrin co-treated with fenvalerate co-treated with cyhalothrin co-treated with Allethrins] affects glutathione transferase activity, in Testis (PMID 33396045)
- [the compound co-treated with decamethrin co-treated with fenvalerate co-treated with cyhalothrin co-treated with Allethrins] affects glutathione transferase activity, in Prostate (PMID 33396045)
- [the compound co-treated with decamethrin co-treated with fenvalerate co-treated with cyhalothrin co-treated with Allethrins] results in increased glutathione transferase activity, in Epididymis (PMID 33396045)
- [the compound co-treated with decamethrin co-treated with fenvalerate co-treated with cyhalothrin co-treated with Allethrins] results in increased glutathione transferase activity, in Liver (PMID 33396045)
- [the compound co-treated with propetamphos] results in decreased glutathione transferase activity, in Liver (PMID 25926273)
- Sesame Oil affects the reaction [the compound affects glutathione transferase activity], in Liver (PMID 25816392)
- Sesame Oil affects the reaction [the compound affects glutathione transferase activity], in Kidney (PMID 25816392)
- [the compound co-treated with decamethrin co-treated with fenvalerate co-treated with cyhalothrin co-treated with Allethrins] affects lactate dehydrogenase activity, in Serum (PMID 35678313)
- the compound results in increased lactate dehydrogenase activity, in Serum (PMID 23900960)
- [the compound co-treated with decamethrin co-treated with fenvalerate co-treated with cyhalothrin co-treated with Allethrins] affects L-aspartate:2-oxoglutarate aminotransferase activity, in Serum (PMID 35678313)
- [the compound co-treated with decamethrin co-treated with fenvalerate co-treated with cyhalothrin co-treated with Allethrins] results in increased L-aspartate:2-oxoglutarate aminotransferase activity, in Serum (PMID 33396045)
- the compound results in decreased Leydig cell differentiation, in Leydig Cells (PMID 35102696)
- Acetylcysteine inhibits the reaction [the compound results in increased lipid catabolic process], in Lung (PMID 23900960)
- Chlorpyrifos promotes the reaction [[the compound affects lipid catabolic process] which results in increased abundance of Malondialdehyde], in Brain (PMID 32006337)
- Cyclosporine inhibits the reaction [the compound results in increased lipid catabolic process], in Substantia Nigra, Neurons (PMID 25370934)
- the compound affects lipid catabolic process, in Brain (PMID 32006337)
- [the compound affects lipid catabolic process] which results in increased abundance of Malondialdehyde, in Brain (PMID 32006337)
- [the compound co-treated with decamethrin co-treated with fenvalerate co-treated with cyhalothrin co-treated with Allethrins] affects lipid catabolic process, in Epididymis (PMID 33396045)
- [the compound co-treated with decamethrin co-treated with fenvalerate co-treated with cyhalothrin co-treated with Allethrins] affects lipid catabolic process, in Prostate (PMID 33396045, 35678313)
- [the compound co-treated with decamethrin co-treated with fenvalerate co-treated with cyhalothrin co-treated with Allethrins] affects lipid catabolic process, in Testis (PMID 35678313)
- [the compound co-treated with decamethrin co-treated with fenvalerate co-treated with cyhalothrin co-treated with Allethrins] affects lipid catabolic process, in Liver (PMID 35678313)
- [the compound co-treated with decamethrin co-treated with fenvalerate co-treated with cyhalothrin co-treated with Allethrins] affects lipid catabolic process, in Lung (PMID 35678313)
- [the compound co-treated with decamethrin co-treated with fenvalerate co-treated with cyhalothrin co-treated with Allethrins] affects lipid catabolic process, in Kidney (PMID 35678313)
- [[the compound co-treated with decamethrin co-treated with fenvalerate co-treated with cyhalothrin co-treated with Allethrins] affects lipid catabolic process] which results in increased abundance of Malondialdehyde, in Epididymis (PMID 33396045)
- [[the compound co-treated with decamethrin co-treated with fenvalerate co-treated with cyhalothrin co-treated with Allethrins] affects lipid catabolic process] which results in increased abundance of Malondialdehyde, in Prostate (PMID 33396045, 35678313)
- [[the compound co-treated with decamethrin co-treated with fenvalerate co-treated with cyhalothrin co-treated with Allethrins] affects lipid catabolic process] which results in increased abundance of Malondialdehyde, in Testis (PMID 35678313)
- [[the compound co-treated with decamethrin co-treated with fenvalerate co-treated with cyhalothrin co-treated with Allethrins] affects lipid catabolic process] which results in increased abundance of Malondialdehyde, in Liver (PMID 35678313)
- [[the compound co-treated with decamethrin co-treated with fenvalerate co-treated with cyhalothrin co-treated with Allethrins] affects lipid catabolic process] which results in increased abundance of Malondialdehyde, in Lung (PMID 35678313)
- [[the compound co-treated with decamethrin co-treated with fenvalerate co-treated with cyhalothrin co-treated with Allethrins] affects lipid catabolic process] which results in increased abundance of Malondialdehyde, in Kidney (PMID 35678313)
- [the compound co-treated with propetamphos] results in increased lipid catabolic process (PMID 25926273)
- the compound promotes the reaction [[Chlorpyrifos affects lipid catabolic process] which results in increased abundance of Malondialdehyde], in Brain (PMID 32006337)
- the compound results in increased lipid catabolic process, in Lung (PMID 23900960)
- the compound results in increased lipid catabolic process (PMID 25926273)
- the compound results in increased lipid catabolic process, in Substantia Nigra, Neurons (PMID 25370934)
- Mn(III) 5,10,15,20-tetrakis(N-methylpyridinium-2-yl)porphyrin inhibits the reaction [the compound results in increased lipid catabolic process], in Substantia Nigra, Neurons (PMID 25370934)
- the compound results in increased lipid oxidation, in Testis (PMID 35102696)
- the compound results in increased lipid oxidation, in Lung (PMID 35876585)
- [the compound results in increased lipid oxidation] which results in increased abundance of Malondialdehyde, in Lung (PMID 35876585)
- [the compound results in increased lipid oxidation] which results in increased expression of Malondialdehyde, in Testis (PMID 35102696)
- Quercetin inhibits the reaction [the compound results in increased lipid oxidation], in Lung (PMID 35876585)
- Quercetin inhibits the reaction [[the compound results in increased lipid oxidation] which results in increased abundance of Malondialdehyde], in Lung (PMID 35876585)
- the compound affects mitochondrion organization, in Testis, Mitochondria (PMID 34794910)
- Cyclosporine inhibits the reaction [the compound results in decreased NADH dehydrogenase (ubiquinone) activity], in Substantia Nigra, Neurons (PMID 25370934)
- the compound results in decreased NADH dehydrogenase (ubiquinone) activity, in Substantia Nigra, Neurons (PMID 25370934)
- Mn(III) 5,10,15,20-tetrakis(N-methylpyridinium-2-yl)porphyrin inhibits the reaction [the compound results in decreased NADH dehydrogenase (ubiquinone) activity], in Substantia Nigra, Neurons (PMID 25370934)
- the compound results in increased negative regulation of G2/M transition of mitotic cell cycle, in Dentate Gyrus, Neural Stem Cells (PMID 32920670)
- the compound results in increased negative regulation of glutathione peroxidase activity, in Lung (PMID 35876585)
- Quercetin inhibits the reaction [the compound results in increased negative regulation of glutathione peroxidase activity], in Lung (PMID 35876585)
- the compound results in increased negative regulation of locomotion involved in locomotory behavior (PMID 28975519)
- the compound results in increased negative regulation of mitochondrial membrane potential, in Leydig Cells (PMID 35102696)
- the compound results in increased negative regulation of neural precursor cell proliferation, in Hippocampus, Neural Stem Cells, Spheroids, Cellular (PMID 32920670)
- the compound results in increased negative regulation of neural precursor cell proliferation, in Dentate Gyrus, Neural Stem Cells (PMID 32920670)
- the compound results in increased negative regulation of neuron differentiation, in Hippocampus, Neural Stem Cells, Spheroids, Cellular (PMID 32920670)
- the compound results in increased negative regulation of neuron differentiation, in Dentate Gyrus, Neural Stem Cells (PMID 32920670)
- the compound results in increased negative regulation of neuron maturation, in Dentate Gyrus, Neural Stem Cells (PMID 32920670)
- the compound results in increased negative regulation of organ growth, in Prostate (PMID 22147539)
- [the compound co-treated with emamectin benzoate] results in increased negative regulation of ovarian follicle development, in Ovary, Ovarian Follicle (PMID 37984602)
- the compound results in increased negative regulation of superoxide dismutase activity, in Lung (PMID 35876585)
- Quercetin inhibits the reaction [the compound results in increased negative regulation of superoxide dismutase activity], in Lung (PMID 35876585)
- the compound results in increased negative regulation of testosterone secretion, in Serum (PMID 22147539, 35102696)
- [the compound co-treated with emamectin benzoate] results in increased negative regulation of vasculature development, in Ovary (PMID 37984602)
- the compound results in increased negative regulation of voltage-gated calcium channel activity, in PC12 Cells (PMID 24913802, 26187449)
- the compound results in decreased neuronal stem cell population maintenance, in Dentate Gyrus, Neural Stem Cells (PMID 32920670)
- Acetylcysteine inhibits the reaction [the compound results in increased nitric oxide biosynthetic process], in Serum (PMID 23900960)
- [the compound co-treated with propetamphos] results in increased nitric oxide biosynthetic process (PMID 25926273)
- the compound results in increased nitric oxide biosynthetic process, in Serum (PMID 23900960)
- the compound results in increased nitric oxide biosynthetic process (PMID 25926273)
- Chlorpyrifos promotes the reaction [[the compound affects nitric oxide metabolic process] which results in increased abundance of Nitric Oxide], in Brain (PMID 32006337)
- the compound affects nitric oxide metabolic process, in Brain (PMID 32006337)
- [the compound affects nitric oxide metabolic process] which results in increased abundance of Nitric Oxide, in Brain (PMID 32006337)
- [the compound co-treated with decamethrin co-treated with fenvalerate co-treated with cyhalothrin co-treated with Allethrins] affects nitric oxide metabolic process, in Testis (PMID 35678313)
- [the compound co-treated with decamethrin co-treated with fenvalerate co-treated with cyhalothrin co-treated with Allethrins] affects nitric oxide metabolic process, in Prostate (PMID 35678313)
- [the compound co-treated with decamethrin co-treated with fenvalerate co-treated with cyhalothrin co-treated with Allethrins] affects nitric oxide metabolic process, in Liver (PMID 35678313)
- [the compound co-treated with decamethrin co-treated with fenvalerate co-treated with cyhalothrin co-treated with Allethrins] affects nitric oxide metabolic process, in Lung (PMID 35678313)
- [the compound co-treated with decamethrin co-treated with fenvalerate co-treated with cyhalothrin co-treated with Allethrins] affects nitric oxide metabolic process, in Kidney (PMID 35678313)
- [[the compound co-treated with decamethrin co-treated with fenvalerate co-treated with cyhalothrin co-treated with Allethrins] affects nitric oxide metabolic process] which results in increased abundance of Nitric Oxide, in Testis (PMID 35678313)
- [[the compound co-treated with decamethrin co-treated with fenvalerate co-treated with cyhalothrin co-treated with Allethrins] affects nitric oxide metabolic process] which results in increased abundance of Nitric Oxide, in Prostate (PMID 35678313)
- [[the compound co-treated with decamethrin co-treated with fenvalerate co-treated with cyhalothrin co-treated with Allethrins] affects nitric oxide metabolic process] which results in increased abundance of Nitric Oxide, in Liver (PMID 35678313)
- [[the compound co-treated with decamethrin co-treated with fenvalerate co-treated with cyhalothrin co-treated with Allethrins] affects nitric oxide metabolic process] which results in increased abundance of Nitric Oxide, in Lung (PMID 35678313)
- [[the compound co-treated with decamethrin co-treated with fenvalerate co-treated with cyhalothrin co-treated with Allethrins] affects nitric oxide metabolic process] which results in increased abundance of Nitric Oxide, in Kidney (PMID 35678313)
- the compound promotes the reaction [[Chlorpyrifos affects nitric oxide metabolic process] which results in increased abundance of Nitric Oxide], in Brain (PMID 32006337)
- the compound results in increased positive regulation of apoptotic process, in Dentate Gyrus, Neural Stem Cells (PMID 32920670)
- the compound results in increased positive regulation of astrocyte differentiation, in Hippocampus, Neural Stem Cells, Spheroids, Cellular (PMID 32920670)
- the compound results in increased positive regulation of astrocyte differentiation, in Dentate Gyrus, Neural Stem Cells (PMID 32920670)
- the compound results in increased positive regulation of eosinophil extravasation, in Kidney, Bowman Capsule (PMID 35512476)
- the compound results in increased positive regulation of gamma-aminobutyric acid secretion, in Cerebellum (PMID 28975519)
- the compound results in increased positive regulation of glial cell proliferation, in Dentate Gyrus, Astrocytes (PMID 32920670)
- [the compound co-treated with emamectin benzoate] results in increased positive regulation of lipid catabolic process, in Ovary, Hypothalamus (PMID 37984602)
- the compound results in increased positive regulation of lipid metabolic process, in Plasma (PMID 35512476)
- the compound results in increased positive regulation of lipid metabolic process, in Kidney, Mesangial Cells (PMID 35512476)
- the compound results in decreased positive regulation of multicellular organism growth (PMID 28655647)
- the compound results in increased positive regulation of necrotic cell death, in Spermatogonia (PMID 22147539)
- the compound results in increased positive regulation of necrotic cell death, in Spermatocytes (PMID 22147539)
- the compound results in increased positive regulation of necrotic cell death, in Sertoli Cells (PMID 22147539)
- the compound results in increased positive regulation of programmed cell death, in Dentate Gyrus, Neurons (PMID 32920670)
- Acetylcysteine inhibits the reaction [the compound results in increased positive regulation of reactive oxygen species biosynthetic process], in Kidney, Mesangial Cells (PMID 35512476)
- the compound results in increased positive regulation of reactive oxygen species biosynthetic process, in Leydig Cells (PMID 35102696)
- the compound results in increased positive regulation of reactive oxygen species biosynthetic process, in Kidney, Mesangial Cells (PMID 35512476)
- the compound results in increased positive regulation of T cell extravasation, in Kidney (PMID 35512476)
- the compound affects seminiferous tubule development, in Seminiferous Tubules (PMID 34794910)
- Chlorpyrifos promotes the reaction [[the compound affects serotonin metabolic process] which results in decreased abundance of Serotonin], in Brain (PMID 32006337)
- the compound affects serotonin metabolic process, in Brain (PMID 32006337)
- [the compound affects serotonin metabolic process] which results in decreased abundance of Serotonin, in Brain (PMID 32006337)
- the compound promotes the reaction [[Chlorpyrifos affects serotonin metabolic process] which results in decreased abundance of Serotonin], in Brain (PMID 32006337)
- the compound affects spermatogenesis, in Seminiferous Tubules (PMID 34794910)
- [the compound co-treated with decamethrin co-treated with fenvalerate co-treated with cyhalothrin co-treated with Allethrins] affects spermatogenesis, in Epididymis, Spermatozoa (PMID 34896426)
- the compound results in decreased spermatogenesis, in Testis (PMID 22147539)
- [the compound co-treated with decamethrin co-treated with fenvalerate co-treated with cyhalothrin co-treated with Allethrins] results in decreased sperm capacitation, in Spermatozoa (PMID 33396045, 34896426)
- the compound affects superoxide dismutase activity, in Kidney (PMID 25816392)
- the compound affects superoxide dismutase activity, in Liver (PMID 25816392)
- [the compound co-treated with decamethrin co-treated with fenvalerate co-treated with cyhalothrin co-treated with Allethrins] results in increased superoxide dismutase activity, in Liver (PMID 35678313)
- [the compound co-treated with decamethrin co-treated with fenvalerate co-treated with cyhalothrin co-treated with Allethrins] results in increased superoxide dismutase activity, in Kidney (PMID 35678313)
- [the compound co-treated with decamethrin co-treated with fenvalerate co-treated with cyhalothrin co-treated with Allethrins] results in increased superoxide dismutase activity, in Prostate (PMID 35678313)
- [the compound co-treated with propetamphos] results in decreased superoxide dismutase activity (PMID 25926273)
- the compound results in decreased superoxide dismutase activity, in Lung (PMID 23900960)
- the compound results in decreased superoxide dismutase activity (PMID 25926273)
- Sesame Oil affects the reaction [the compound affects superoxide dismutase activity], in Kidney (PMID 25816392)
- Sesame Oil affects the reaction [the compound affects superoxide dismutase activity], in Liver (PMID 25816392)
- [2,3,5,6-tetrafluoro-4-methylbenzyl (Z)-(1RS)-cis-3-(2-chloro-3,3,3-trifluoroprop-1-enyl)-2,2-dimethylcyclopropanecarboxylate co-treated with bifenthrin co-treated with the compound co-treated with decamethrin] affects temperature homeostasis, in Body Regions (PMID 30009846)
- the compound affects testosterone biosynthetic process, in Plasma (PMID 34794910)
- [the compound affects testosterone biosynthetic process] which results in decreased abundance of Testosterone, in Plasma (PMID 34794910)
- [the compound co-treated with decamethrin co-treated with fenvalerate co-treated with cyhalothrin co-treated with Allethrins] affects testosterone biosynthetic process, in Serum (PMID 34896426)
- [[the compound co-treated with decamethrin co-treated with fenvalerate co-treated with cyhalothrin co-treated with Allethrins] affects testosterone biosynthetic process] which results in decreased abundance of Testosterone, in Serum (PMID 34896426)
- the compound results in decreased testosterone biosynthetic process, in Fetus, Testis (PMID 28655647)
- [[fenvalerate co-treated with Allethrins co-treated with the compound co-treated with decamethrin co-treated with cyhalothrin] affects testosterone biosynthetic process] which results in decreased abundance of Testosterone, in Serum (PMID 36053783)
- [the compound co-treated with decamethrin co-treated with fenvalerate co-treated with cyhalothrin co-treated with Allethrins] results in decreased testosterone dehydrogenase [NAD(P)] activity, in Testis (PMID 33396045)
- the compound results in decreased tissue homeostasis, in Seminiferous Tubules (PMID 22147539)
- the compound results in decreased transmission of nerve impulse, in Cerebral Cortex, Neurons, Cells, Cultured (PMID 38599286)
- [the compound co-treated with decamethrin co-treated with fenvalerate co-treated with cyhalothrin co-treated with Allethrins] affects triglyceride metabolic process, in Serum (PMID 33396045, 35678313)
- [[the compound co-treated with decamethrin co-treated with fenvalerate co-treated with cyhalothrin co-treated with Allethrins] affects triglyceride metabolic process] which affects the abundance of Triglycerides, in Serum (PMID 35678313)
- [[the compound co-treated with decamethrin co-treated with fenvalerate co-treated with cyhalothrin co-treated with Allethrins] affects triglyceride metabolic process] which results in increased abundance of Triglycerides, in Serum (PMID 33396045)

Compound: cypermethrin (MeSH C017160)
